# Besifloxacin Predicted Metabolism Pathway (SMP0174803, PW176481)

Organism: Homo sapiens
Category: Metabolic

## Description
Metabolites of Besifloxacin are predicted with biotransformer.

## Proteins
Cytochrome P450 1A2 (CYP1A2, P05177); Cytochrome P450 3A4 (CYP3A4, P08684)

## Compounds and other labels in the diagram
Liver

## References
PMID 35536252, PMID 2575218, PMID 3755823, PMID 3462722, PMID 11181494, PMID 3460094, PMID 3267210